MNXR161805: Phospholipid: diacylglycerol acyltransferase (18:1(9Z)/16:1(9Z)/16:1(9Z))

Reaction: 1-16:0-2-lysophosphatidylcholine (MNXM1091649) + Triacylglycerol (18:1(9Z)/16:1(9Z)/16:1(9Z)) (MNXM1094216) = Phosphatidylcholine(16:0/16:1(9Z)) (MNXM1093719) + 1,2-Diacyl-sn-glycerol (1-(9Z)-octadecenoyl,2-(9Z)-hexadecenoyl, 18:1(9Z)/16:1(9Z)) (MNXM147343)
Not balanced or not checked.
Compounds:
- 1-16:0-2-lysophosphatidylcholine (MNXM1091649; biggM:1agpc160)
- Triacylglycerol (18:1(9Z)/16:1(9Z)/16:1(9Z)) (MNXM1094216; biggM:tag1819Z1619Z1619Z)
- Phosphatidylcholine(16:0/16:1(9Z)) (MNXM1093719; biggM:pc1601619Z)
- 1,2-Diacyl-sn-glycerol (1-(9Z)-octadecenoyl,2-(9Z)-hexadecenoyl, 18:1(9Z)/16:1(9Z)) (MNXM147343; biggM:12dgr1819Z1619Z)

The same reaction in each source database:
- BiGG PLDAGAT_OLE_HDE_HDE_PC_2_c (Phospholipid: diacylglycerol acyltransferase (18:1(9Z)/16:1(9Z)/16:1(9Z))): 1-16:0-2-lysophosphatidylcholine + Triacylglycerol (18:1(9Z)/16:1(9Z)/16:1(9Z)) = 1,2-Diacyl-sn-glycerol (1-(9Z)-octadecenoyl,2-(9Z)-hexadecenoyl, 18:1(9Z)/16:1(9Z)) + Phosphatidylcholine(16:0/16:1(9Z))
